1-acyl-2-(9Z)-enoyl-sn-glycero-3-phospholipid (cpd40769) in ModelSEED biochemistry

formula C14H21O8PR3, charge -1; SMILES */C=C\CCCCCCCC(=O)O[C@H](COC(*)=O)COP(=O)([O-])O*

ChEBI 76593

Consumed in:
- S-Adenosyl-L-methionine + 1-acyl-2-(9Z)-enoyl-sn-glycero-3-phospholipid <=> S-Adenosyl-homocysteine + H+ + 1-acyl-2-(9-cyclopronane)-acyl-sn-glycero-3-phospholipid (rxn48725)
- S-Adenosyl-L-methionine + 1-acyl-2-(9Z)-enoyl-sn-glycero-3-phospholipid <=> S-Adenosyl-homocysteine + H+ + Phospholipid methylene fatty acid (rxn49150)